Ligand: Ceftriaxone
Organism: Homo sapiens

Receptors in cell-cell communication lists:
SLC1A2 (Excitatory amino acid transporter 2): listed by MetaLinksDB; metabolite activation; score 977
SLC7A11 (Cystine/glutamate transporter): listed by MetaLinksDB; metabolite activation; score 912